# ELF2 (E74 like ETS transcription factor 2)

Organism: Homo sapiens
Source: TRRUST v2
Content: regulatory links found by sentence-based text mining and checked by hand

Activated targets (2):
- VCP (valosin containing protein): PMID 18544453
- TEK (TEK receptor tyrosine kinase): PMID 10347098
